glutathione degradation

Organism: Arabidopsis thaliana
Source: AraCyc PMN 17

Identifier: PWYQT-4432
Pathway class: Reductants
Linked pathways: glutathione -> glutathione biosynthesis
References: PMID 11489184, 15308753, 11997376, 15610346, 17316175, 17316176, 2868390, 16665956, 15012285

Summary:
General background: The tripeptide thiol glutathione (GSH; L-γ-glutamyl-L-cysteinylglycine) is ubiquitous in the vast majority of organisms. It is considered the most abundant low-molecular weight plant thiol reaching concentrations up to 2-3 mM in the cytoplasm [PMID 11489184]. In plants glutathione is linked to many processes, particularly to such involved in protection against a variety of environmental stresses [PMID 15308753]. While the glutathione biosynthesis is well investigated the degradation of glutathione and its physiological role in plants remains less well understood. However, the homeostasis of glutathione appears to be crucial for many pathways including those involved in cellular defense and sulfur metabolism [PMID 11997376]. In contrary to the biosynthesis of glutathione that takes place in the cytoplasma [PMID 15610346] the degradation of glutathione has been shown to occur in the apoplastic space [PMID 17316175] and/or the vacuole [PMID 17316176] indicating a rescue mechanism of valuable compounds. Therefore the degradation of glutathione has been proposed as a mean to provide for the γ-glutamyl cycle, hence forming γ-glutamyl amino acids that can be recycled and transferred back into the cell. The ability of γ-glutamyltransferases (GGT's) to transfer the γ-glutamyl group of glutathione to a diversity of acceptors [PMID 2868390] provides the metabolic tool to both degrade glutathione and form a variety of γ-glutamyl amino acid and cysteinylglycine. It has been proposed that GGT's may contribute to xenobiotics metabolism by processing the sequestration and further metabolism of glutathione conjugates [PMID 17316176] similar to the detoxifying role of GHS S-transferases forming less reactive or storage conjugates [PMID 16665956] [PMID 15012285]. About the pathway: The degradation of glutathione in this pathway is carried out by two enzymes, the γ-glutamyltransferase (syn. γ-glutamyl transpeptidase) and an extracellular dipeptidase that has not yet been characterized in Arabidopsis. As a result the amino acids L-glutamate, L-cystein and glycine are released from glutathione. The first and key-enzymatic step is the cleavage of the γ-peptide bond between glutamate and cysteine within the glutathione molecule. The only enzyme known to catalyze this step, i.e. γ-glutamyltransferase has been identified in Arabidopsis thaliana as a small gene family of four members (GGT1 - 4). While GGT1 - 3 have been shown to exhibit γ-glutamyltransferase activity the fourth member (GGT4, At1g69820) is considered a pseudogene [PMID 17316175]. The three GGT's identified in Arabidopsis are specifically expressed in different tissues indicating a non-redundant role of glutathione degradation within the plants. The apoplastic GGT1 is mostly active in vascular tissues such as phloem and does not overlap with the second apoplastic GGT2 that is limited to developing siliques [PMID 17316175]. The remaining GGT3 has been shown to be active in the central vacuole, thus covering a different part of the cell for glutathione degradation [PMID 17316176]. For all three GGT's (beside the degradation of glutathione) various involvements in cell processes have been proposed such as mitigating oxidative stress by metabolizing oxidized glutathione (GSSG) (GGT1), γ-glutamyl cycle and the formation of γ-glutamyl amino acids (GGT2) and contribution to xenobiotics metabolism (GGT3) but overall the physiological function of the GGT enzymes in plants remains largely unknown.

Steps:
1. glutathione + H2O => L-cysteinylglycine + L-glutamate (EC 2.3.2.2; RXNQT-4143)
   enzyme: γ-glutamyltransferase, encoded by AT4G39650; evidence: PMID 17316175. Note: The cDNA (GGT1) encoding γ-glutamyltransferase (syn. γ-glutamyl transpeptidase, EC 2.3.2.2) was identified in Arabidopsis thaliana and its physiological role and impact investigated by means of knock-out mutants. The protein is considered a key enzyme involved in the degradation of glutathione cleaving the γ-peptide bond between glutamate and cysteine. It has been proposed that GGT2 may be involved in the γ-glutamyl cycle and the formation of γ-glutamyl amino acids. In contrast to GGT1 GGT2 is only expressed in special tissues and is limited to the apoplastic portion of developing siliques [PMID 17316175].
   enzyme: γ-glutamyltransferase, encoded by AT4G29210; located in vacuole; evidence: PMID 17316176, 18768907. Note: The cDNA (GGT4) encoding γ-glutamyltransferase (syn. γ-glutamyl transpeptidase, EC 2.3.2.2) was identified and its physiological role and impact investigated in Arabidopsis thaliana. The protein is considered a key enzyme involved in the degradation of glutathione cleaving the γ-peptide bond between glutamate and cysteine. Although seemingly expressed throughout the plant it has its highest activity in roots. It has been proposed that GGT4 may contribute to xenobiotics metabolism by processing the sequestration and further metabolism of glutathione conjugates. GGT4 is specifically expressed in vacuoles which distinguished it from the apoplastic GGT1 and GGT2 [PMID 17316176]. Please note: This gene / enzyme was originally referred to as GGT3 in [PMID 17316176], however, the authors later called it GGT4 [PMID 18768907], in keeping with the nomeclature used in [PMID 17545509, 17561001].
   enzyme: γ-glutamyltransferase, encoded by AT4G39640; evidence: PMID 17316175. Note: The cDNA (GGT1) encoding γ-glutamyltransferase (syn. γ-glutamyl transpeptidase, EC 2.3.2.2) was identified in Arabidopsis thaliana and its physiological role and impact investigated by means of knock-out mutants. The protein is considered a key enzyme involved in the degradation of glutathione cleaving the gamma-peptide bond between glutamate and cysteine. It also mitigates oxidative stress by metabolizing oxidized glutathione (GSSG) in the apoplast. GGT1 is expressed in the whole plant but strongest in leaves. It has been found in the extracellular space bound to cell wall and plasma membrane, predominantly located in vascular tissues such as the phloem [PMID 17316175].
2. L-cysteinylglycine + H2O => L-cysteine + glycine (EC 3.4.13.18; RXN-6622)
   no enzyme is linked to this step in the database

Genes (4): GGT2, GGT4, GGT1, GGT3
